13-(9Z-hexadecenoyloxy)-octadecanoate + H2O = 13-hydroxy-octadecanoate + (9Z)-hexadecenoate + H(+)
Rhea reaction RHEA:52076

Participants:
- 13-(9Z-hexadecenoyloxy)-octadecanoate [13-[(9Z)-hexadecenoyloxy]octadecanoate]: CHEBI:136315; formula C34H63O4, charge -1; SMILES CCCCCC/C=C\CCCCCCCC(=O)OC(CCCCC)CCCCCCCCCCCC(=O)[O-]
- H2O [water]: CHEBI:15377; formula H2O, charge 0; SMILES O
- 13-hydroxy-octadecanoate [13-hydroxyoctadecanoate]: CHEBI:136304; formula C18H35O3, charge -1; SMILES CCCCCC(O)CCCCCCCCCCCC(=O)[O-]
- (9Z)-hexadecenoate [palmitoleate]: CHEBI:32372; formula C16H29O2, charge -1; SMILES CCCCCC/C=C\CCCCCCCC(=O)[O-]
- H(+) [hydron]: CHEBI:15378; formula H, charge 1; SMILES [H+]
Reaction SMILES (left to right): CCCCCC/C=C\CCCCCCCC(=O)OC(CCCCC)CCCCCCCCCCCC(=O)[O-].[H]O[H]>>CCCCCC(O)CCCCCCCCCCCC(=O)[O-].CCCCCC/C=C\CCCCCCCC(=O)[O-].[H+]
Status: approved, chemically balanced.
Gene Ontology function: GO:0120573 FAHFA hydrolase activity

Enzymes curated in Swiss-Prot (10 proteins, 5 organisms):
- Homo sapiens (Human): CEL, Bile salt-activated lipase (P19835; physiological direction left-to-right; by similarity); ADTRP, Androgen-dependent TFPI-regulating protein (Q96IZ2; physiological direction left-to-right; experimental; PMID:27018888); AIG1, Androgen-induced gene 1 protein (Q9NVV5; physiological direction left-to-right; experimental; PMID:27018888)
- Mus musculus (Mouse): Cel, Bile salt-activated lipase (Q64285; physiological direction left-to-right; experimental; PMID:27509211); Adtrp, Androgen-dependent TFPI-regulating protein (Q8C138; physiological direction left-to-right; by similarity); Aig1, Androgen-induced gene 1 protein (Q9D8B1; physiological direction left-to-right; by similarity)
- Bos taurus (Bovine): CEL, Bile salt-activated lipase (P30122; physiological direction left-to-right; by similarity)
- Mesocricetus auratus (Golden hamster): ADTRP, Androgen-dependent TFPI-regulating protein (Q60534; physiological direction left-to-right; by similarity)
- Rattus norvegicus (Rat): Cel, Bile salt-activated lipase (P07882; physiological direction left-to-right; by similarity); Adtrp, Androgen-dependent TFPI-regulating protein (Q5M828; physiological direction left-to-right; by similarity)

Literature: PMID:27018888, PMID:27509211
